Organism: Rattus norvegicus
Source: CORUM
Cell line: rat liver
Purification: coimmunoprecipitation; blue native page
Reference: PMID 16002468

Subunits (2):
- Dnajc2 (DnaJ heat shock protein family (Hsp40) member C2): DnaJ homolog subfamily C member 2
- Hspa14 (heat shock protein family A (Hsp70) member 14): Heat shock 70 kDa protein 14

Complex: Ribosome-associated complex (RAC)
MPP11\u0002 forms a stable complex with Hsp70L1, and the mammalian complex rescuesgrowth defects in yeast strains lacking functional Ribosome-associated complex.
Synonyms: MPP11-Hsp70L1 complex
Functions: ribosome binding
